Organism: Homo sapiens

Receptors in cell-cell communication lists:
1. ABCG2 (Broad substrate specificity ATP-binding cassette transporter ABCG2): listed by MetaLinksDB; metabolite inhibition; score 978
2. ATP1A1 (Sodium/potassium-transporting ATPase subunit alpha-1): listed by MetaLinksDB; metabolite inhibition; score 884
3. KCNH2 (Voltage-gated inwardly rectifying potassium channel KCNH2): listed by MetaLinksDB; metabolite inhibition; score 700
4. RORC (Nuclear receptor ROR-gamma): listed by MetaLinksDB; metabolite binding; score 800

Ligand: Digoxin